SynGO synapse annotation of Gpm6a
Organism: Rattus norvegicus
Type: Gene Ontology causal activity model
Rationale: Immunoelectron microscopic localization of the M6a antigen in rat brain (Fig. 5). Localization of immunoreactivity in presynaptic boutons of cerebellar parallel fibres and cerebral cortex. No immunoreactivity is observed on the postsynaptic side. Immunoactivity was detected via peroxidase activity.. Experimental description: Twenty- to 23-day-old rats were used during this study. p. 696
Gene products: Gpm6a

Annotated activities:
1. activity of Gpm6a [PMID 10447243]
   occurs in: presynapse (part of parallel fiber to Purkinje cell synapse) [PMID 10447243]
2. activity of Gpm6a [PMID 10447243]
   occurs in: presynapse (part of glutamatergic synapse (part of cerebellum)) [PMID 10447243]
3. activity of Gpm6a [PMID 10447243]
   occurs in: presynapse (part of glutamatergic synapse (part of cerebral cortex)) [PMID 10447243]